# SCO6286 regulon

Organism: Streptomyces coelicolor A3(2)
Source: Abasy Atlas

Activated targets (24):
- SCO1403: strong evidence
- SCO7623: strong evidence
- SCO6323: strong evidence
- SCO3867: strong evidence
- leuA (SCO2528): strong evidence
- SCO4118, TetR family transcriptional regulator: strong evidence
- sigI (SCO3068): strong evidence
- murC (SCO6060): strong evidence
- SCO5881, response regulator: strong evidence
- SCO5545: strong evidence
- valS (SCO2615): strong evidence
- SCO3229, 4-hydroxyphenylpyruvic acid dioxygenase: strong evidence
- SCO3225, two component sensor kinase: strong evidence
- serS (SCO3961): strong evidence
- gap (SCO1947): strong evidence
- actII-4 (SCO5085), actinorhodin cluster activator protein: strong evidence
- SCO3230, CDA peptide synthetase I: strong evidence
- SCO6071: strong evidence
- SCO1346: strong evidence
- SCO6312: strong evidence
- SCO5423: strong evidence
- arsI (SCO3067): strong evidence
- SCO3217, transcriptional regulator: strong evidence
- SCO3249, acyl carrier protein: strong evidence

Repressed targets (36):
- SCO2616: strong evidence
- SCO1402: strong evidence
- SCO4921: strong evidence
- SCO6324: strong evidence
- SCO3868: strong evidence
- afsK (SCO4423): strong evidence
- SCO2879: strong evidence
- SCO2373: strong evidence
- sigF (SCO4035), RNA polymerase sigma factor: strong evidence
- SCO4947: strong evidence
- sigR (SCO5216), RNA polymerase sigma factor RpoE: strong evidence
- SCO5544: strong evidence
- SCO1571: strong evidence
- SCO6288: strong evidence
- argH (SCO1570): strong evidence
- SCO6277: weak evidence
- SCO6276, secreted protein: strong evidence
- SCO6275: strong evidence
- rpsD (SCO1505): strong evidence
- SCO6273, type I polyketide synthase: weak evidence
- SCO6272: strong evidence
- SCO6271: strong evidence
- rpsL (SCO4659): strong evidence
- SCO2529: strong evidence
- SCO6282, 3-oxoacyl-[acyl-carrier protein] reductase: strong evidence
- SCO6280, regulatory protein: weak evidence
- SCO3224, ABC transporter ATP-binding protein: strong evidence
- SCO6268: strong evidence
- SCO1698: strong evidence
- SCO1697: strong evidence
- SCO1347: strong evidence
- SCO3616: strong evidence
- SCO3615: strong evidence
- SCO4677: strong evidence
- SCO4503: strong evidence
- SCO2907, PTS transmembrane component: strong evidence

Targets with both effects (1):
- SCO6283: strong evidence

Targets with no stated sign (33):
- SCO0384: weak evidence
- SCO0216: weak evidence
- scoT (SCO6287): weak evidence
- dpsA (SCO0596), DNA-binding protein: weak evidence
- SCO7056: weak evidence
- SCO1712: weak evidence
- SCO0498: weak evidence
- cyc1 (SCO5222): weak evidence
- SCO3245: weak evidence
- SCO3248, 3-oxoacyl-[acyl carrier protein] synthase II: weak evidence
- SCO5882: weak evidence
- rpmG2 (SCO4635): weak evidence
- SCO6106: weak evidence
- SCO5316, acyl carrier protein: weak evidence
- SCO5319, whiE protein II: weak evidence
- SCO2782, pyridoxal-dependent decarboxylase: weak evidence
- actIII (SCO5086), ketoacyl reductase: weak evidence
- SCO5897: weak evidence
- SCO5898: weak evidence
- SCO6278, integral membrane transport protein: weak evidence
- SCO6286: weak evidence
- SCO3226, two component system response regulator: weak evidence
- SCO7463: weak evidence
- SCO6267: weak evidence
- SCO2486: weak evidence
- SCO1345: weak evidence
- SCO3201: weak evidence
- SCO5998: weak evidence
- SCO4008: weak evidence
- SCO5059: weak evidence
- SCO3218: weak evidence
- SCO5087, actinorhodin polyketide beta-ketoacyl synthase alpha subunit: weak evidence
- SCO1630: weak evidence
